MNXR151515: Cholesterol,reduced-adrenal-ferredoxin:oxygen oxidoreductase

Reaction: an oxidized adrenodoxin + pregnenolone + 4-methylpentanal + H2O = cholesterol + O2 + a reduced  adrenodoxin
Not balanced or not checked.
Compounds:
- an oxidized adrenodoxin (MNXM1195; metacycM:Oxidized-adrenal-ferredoxins), Fe2S2*8, charge 2, SMILES [*][*][Fe+3]1([*][*])[S-2][Fe+3]([*][*])([*][*])[S-2]1
- pregnenolone (MNXM735193; chebi:16581), C21H32O2, charge 0, SMILES CC(=O)[C@H]1CC[C@H]2[C@@H]3CC=C4C[C@@H](O)CC[C@]4(C)[C@H]3CC[C@]12C
- 4-methylpentanal (MNXM992; chebi:17998), C6H12O, charge 0, SMILES CC(C)CCC=O
- H2O (WATER; mnx:WATER), H2O, charge 0, SMILES [H]O[H]
- cholesterol (MNXM726122; chebi:16113), C27H46O, charge 0, SMILES CC(C)CCC[C@@H](C)[C@H]1CC[C@H]2[C@@H]3CC=C4C[C@@H](O)CC[C@]4(C)[C@H]3CC[C@]12C
- O2 (MNXM735438; chebi:15379), O2, charge 0, SMILES O=O
- a reduced  adrenodoxin (MNXM804; metacycM:Reduced-adrenal-ferredoxins), Fe2S2*8, charge 1, SMILES [*][*][Fe+2]1([*][*])[S-2][Fe+3]([*][*])([*][*])[S-2]1
EC numbers: 1.14.15.6 (cholesterol monooxygenase (side-chain-cleaving))

The same reaction in each source database:
- ModelSEED rxn06228 (Cholesterol,reduced-adrenal-ferredoxin:oxygen oxidoreductase; (side-chain-cleaving)): O2 + Cholesterol + Reduced adrenodoxin = H2O + Pregnenolone + Isohexanal + Oxidized adrenodoxin
- ModelSEED rxn17115 (cholesterol,reduced-adrenal-ferredoxin:oxygen oxidoreductase (side-chain-cleaving); 1.14.15.6-RXN.c; C27-side chain cleavage enzyme; cholesterol 20-22-desmolase; cholesterol C20-22 desmolase; cholesterol desmolase; cholesterol monooxygenase (side-chain-cleaving); cholesterol side-chain cleavage enzyme; cholesterol side-chain-cleaving enzyme; cytochrome P-450scc; desmolase, steroid 20-22; enzymes, cholesterol side-chain-cleaving; steroid 20-22 desmolase; steroid 20-22-lyase): O2 + Cholesterol + Reduced-adrenal-ferredoxins = H2O + Pregnenolone + Isohexanal + Oxidized-adrenal-ferredoxins
